Reaction: 2-deoxy-D-ribose [side 1] = 2-deoxy-D-ribose [side 2]
Mass and charge balanced. Transport between compartments.
Compounds:
- 2-deoxy-D-ribose (MNXM1371289; chebi:90761), C5H10O4, charge 0, SMILES OC[C@H]1OC(O)C[C@@H]1O

The same reaction in each source database:
- BiGG: Deoxyribose C5H10O4 [cytosol] = Deoxyribose C5H10O4 [extracellular]
- BiGG: Deoxyribose C5H10O4 [periplasm] = Deoxyribose C5H10O4 [extracellular]
- BiGG: Deoxyribose C5H10O4 [model boundary] = Deoxyribose C5H10O4 [extracellular]
- ModelSEED: Thyminose [outside] = Thyminose [inside]

Names: Deoxyribose transport via diffusion; Deoxyribose transport via diffusion extracellular to periplasm; Deoxy D Ribose exchange; TRANS-RXNAVI-26433.ce.brachyexp.2-DEOXYRIBOSE_2-DEOXYRIBOSE

Source identifiers: BiGG DRIBt, BiGG DRIBtex, BiGG EX_drib_e, ModelSEED rxn29369
MetaNetX MNXR178706
